Pathway figure: Emerging role of complement system in the induction of neuroinflammation in adenylosuccinate lyase deficiency disorder
Paper: Emerging role of complement system in the induction of neuroinflammation in adenylosuccinate lyase deficiency disorder. Albert Frank Magnusen, et al. Brain Behav Immun Health. 2025 Oct;48(NA). PMC12397872, F2
Possible Homo sapiens genes, matched automatically to the figure's text: C5, MASP2, MASP1, C2

Caption: Lectin pathway of complement activation
